Reaction: (11E,13Z)-icosa-11,14-dienoate + NADPH = abieta-7,13-dien-18-al + NADP(+) + H2O
Not balanced or not checked.

The same reaction in each source database:
- ModelSEED: H2O + NADP + 4 H+ + Abietal = NADPH + (11E,13Z)-eicosadienoate

Names: aldehyde dehydrogenase [NAD(P)+]; ALDEHYDE-DEHYDROGENASE-NADORNOP+-RXN.c.metaexp.CPD-8693_CPD-9844_NADP_NADPH; ALDH; aldehyde:NAD(P)+ oxidoreductase; aldehyde dehydrogenase [NAD(P)(+)]
EC numbers: 1.2.1.5 (aldehyde dehydrogenase [NAD(P)(+)])
Source identifiers: ModelSEED rxn36599
MetaNetX MNXR181909
